PTS (Homo sapiens): relations recorded in Comparative Toxicogenomics Database
Pathway Commons computed the links between genes from records about chemicals. Many just mean that two genes share a chemical or a treatment in the cited papers.

PTS has its state changed by ABCB1 [PMID 25728017, 28903495]; ALAD [PMID 16341691, 19515364, 20510440, 28903495, 30025905, 30081045]; ALDH2 [PMID 28212632, 28903495]; BACH1 [PMID 28903495, 36096218]; GCLM [PMID 25728017, 28903495]; GSTT1 [PMID 25728017, 28903495]; HECTD4 [PMID 28212632, 28903495]; MT2A [PMID 22005883, 28903495]; MYL2 [PMID 28212632, 28903495]; SLC11A2 [PMID 25483413, 28903495]; SLC4A7 [PMID 17687451, 28903495]; STIM1 [PMID 24953315, 28903495]; TRPC1 [PMID 24953315, 28903495]; VDR [PMID 19515364, 20692022, 23433214, 28903495].
PTS is affected by 17beta-hydroxy-5alpha-androstan-3-one [PMID 16631469]; 8-Br-cAMP [PMID 22079614]; CGP 52608 [PMID 28238834]; FR900359 [PMID 37730182]; Gold [PMID 25523186]; Lactic Acid [PMID 30851411]; N(alpha)-methyl-L-tryptophan [PMID 31054353]; Zinc deficiency [PMID 15226459]; aflatoxin B1 [PMID 27153756]; benzo[a]pyrene [PMID 21632981, 26238291]; bis(2-ethylhexyl) phthalate [PMID 31163220]; bisphenol A [PMID 25181051, 29275510, 30816183, 32528016, 33376534, 34947998]; copper(II) sulfate [PMID 19549813]; coumarin [PMID 35688186]; crocidolite asbestos [PMID 29523930]; cyclosporin A [PMID 25562108]; hydrogen peroxide [PMID 20044591]; isotretinoin [PMID 20436886]; lead(0) [PMID 28903495]; methyl methanesulfonate [PMID 23649840]; sarin [PMID 19522546]; sodium arsenite [PMID 28589171]; temozolomide [PMID 31758290]; zinc sulfate [PMID 15226459].
PTS is in a complex with RORA.